Norethindrone Acetate
Homo sapiens, Comparative Toxicogenomics Database, MeSH D000077563

Norethindrone Acetate results in decreased activity of protein:
- CYP1B1 (PMID 33814510)

Norethindrone Acetate results in decreased secretion of protein:
- LHB (PMID 20599585)

Interactions in context:
- [Estradiol co-treated with Norethindrone Acetate] results in increased expression of ACP3 mRNA (PMID 22217510)
- [Estradiol co-treated with Norethindrone Acetate] results in increased expression of ACSL1 mRNA (PMID 22217510)
- [Estradiol co-treated with Norethindrone Acetate] results in increased expression of ADM mRNA (PMID 22217510)
- [Estradiol co-treated with Norethindrone Acetate] results in increased expression of AGO4 mRNA (PMID 22217510)
- [Estradiol co-treated with Norethindrone Acetate] results in increased expression of ALPK1 mRNA (PMID 22217510)
- Norethindrone Acetate binds to and results in increased activity of AR protein (PMID 25752796)
- [Estradiol co-treated with Norethindrone Acetate] results in increased expression of ARG1 mRNA (PMID 22217510)
- [Estradiol co-treated with Norethindrone Acetate] results in increased expression of ARHGAP25 mRNA (PMID 22217510)
- [Estradiol co-treated with Norethindrone Acetate] results in increased expression of ATP6V1A mRNA (PMID 22217510)
- [Estradiol co-treated with Norethindrone Acetate] results in increased expression of BASP1 mRNA (PMID 22217510)
- [Estradiol co-treated with Norethindrone Acetate] results in increased expression of BMX mRNA (PMID 22217510)
- [Estradiol co-treated with Norethindrone Acetate] results in increased expression of BRI3 mRNA (PMID 22217510)
- [Estradiol co-treated with Norethindrone Acetate] results in increased expression of CA4 mRNA (PMID 22217510)
- [Estradiol co-treated with Norethindrone Acetate] results in decreased expression of CBX6 mRNA (PMID 22217510)
- [Estradiol co-treated with Norethindrone Acetate] results in decreased expression of CCL5 protein (PMID 16842799)
- [Estradiol co-treated with Norethindrone Acetate] results in increased expression of CCNJL mRNA (PMID 22217510)
- [Estradiol co-treated with Norethindrone Acetate] results in decreased expression of CD180 mRNA (PMID 22217510)
- [Estradiol co-treated with Norethindrone Acetate] results in decreased expression of CDKN1C mRNA (PMID 22217510)
- [Estradiol co-treated with Norethindrone Acetate] results in increased expression of CDKN2D mRNA (PMID 22217510)
- [Estradiol co-treated with Norethindrone Acetate] results in increased expression of CEBPB mRNA (PMID 22217510)
- [Estradiol co-treated with Norethindrone Acetate] results in increased expression of CLEC4E mRNA (PMID 22217510)
- [Estradiol co-treated with Norethindrone Acetate] results in increased expression of COL9A3 mRNA (PMID 22217510)
- [Estradiol co-treated with Norethindrone Acetate] results in increased expression of CR1 mRNA (PMID 22217510)
- [Ethinyl Estradiol co-treated with Norethindrone Acetate] results in increased expression of CRP protein (PMID 17903073)
- [Estradiol co-treated with Norethindrone Acetate] results in increased expression of CXCL6 mRNA (PMID 22217510)
- [Estradiol co-treated with Norethindrone Acetate] results in increased expression of CYSTM1 mRNA (PMID 22217510)
- [Estradiol co-treated with Norethindrone Acetate] results in increased expression of DENND3 mRNA (PMID 22217510)
- [Estradiol co-treated with Norethindrone Acetate] results in increased expression of DGAT2 mRNA (PMID 22217510)
- [Estradiol co-treated with Norethindrone Acetate] results in increased expression of DHRS7 mRNA (PMID 22217510)
- [Estradiol co-treated with Norethindrone Acetate] results in increased expression of DNTTIP1 mRNA (PMID 22217510)
- [Estradiol co-treated with Norethindrone Acetate] results in increased expression of DYSF mRNA (PMID 22217510)
- [Estradiol co-treated with Norethindrone Acetate] results in increased expression of ECHDC3 mRNA (PMID 22217510)
- [Estradiol co-treated with Norethindrone Acetate] results in decreased expression of EIF5A mRNA (PMID 22217510)
- [Estradiol co-treated with Norethindrone Acetate] results in increased expression of ELAPOR1 mRNA (PMID 22217510)
- Norethindrone Acetate binds to and results in increased activity of ESR1 protein (PMID 25752796)
- Norethindrone Acetate binds to and results in increased activity of ESR2 protein (PMID 25752796)
- [Estradiol co-treated with Norethindrone Acetate] results in increased expression of F5 mRNA (PMID 22217510)
- [Estradiol co-treated with Norethindrone Acetate] results in decreased expression of F7 protein (PMID 17393018)
- [Estradiol co-treated with Norethindrone Acetate] results in increased expression of FAM53C mRNA (PMID 22217510)
- [Estradiol co-treated with Norethindrone Acetate] results in increased expression of FBXL13 mRNA (PMID 22217510)
- [Estradiol co-treated with Norethindrone Acetate] results in increased expression of FGF13 mRNA (PMID 22217510)
- [Estradiol co-treated with Norethindrone Acetate] results in increased expression of FHIP2A mRNA (PMID 22217510)
- [Estradiol co-treated with Norethindrone Acetate] results in increased expression of FKBP5 mRNA (PMID 22217510)
- [Estradiol co-treated with Norethindrone Acetate] results in increased expression of FLOT1 mRNA (PMID 22217510)
- [Estradiol co-treated with Norethindrone Acetate] results in increased expression of FRY mRNA (PMID 22217510)
- [Estradiol co-treated with Norethindrone Acetate] results in increased expression of GADD45A mRNA (PMID 22217510)
- [Estradiol co-treated with Norethindrone Acetate] results in increased expression of GLT1D1 mRNA (PMID 22217510)
- [Estradiol co-treated with Norethindrone Acetate] results in decreased expression of GPR183 mRNA (PMID 22217510)
- [Estradiol co-treated with Norethindrone Acetate] results in increased expression of GRAMD1A mRNA (PMID 22217510)
- [Estradiol co-treated with Norethindrone Acetate] results in increased expression of H1-2 mRNA (PMID 22217510)
- [Estradiol co-treated with Norethindrone Acetate] results in increased expression of H4C8 mRNA (PMID 22217510)
- [Estradiol co-treated with Norethindrone Acetate] results in increased expression of HAUS4 mRNA (PMID 22217510)
- [Estradiol co-treated with Norethindrone Acetate] results in increased expression of HBG2 mRNA (PMID 22217510)
- [Estradiol co-treated with Norethindrone Acetate] results in increased expression of HCG27 mRNA (PMID 22217510)
- [Estradiol co-treated with Norethindrone Acetate] results in increased expression of IL13RA1 mRNA (PMID 22217510)
- [Estradiol co-treated with Norethindrone Acetate] results in increased expression of IL18R1 mRNA (PMID 22217510)
- [Estradiol co-treated with Norethindrone Acetate] results in increased expression of IL18RAP mRNA (PMID 22217510)
- [Estradiol co-treated with Norethindrone Acetate] results in increased expression of IL1R2 mRNA (PMID 22217510)
- [Estradiol co-treated with Norethindrone Acetate] results in increased expression of IL4R mRNA (PMID 22217510)
- [Estradiol co-treated with Norethindrone Acetate] results in increased expression of IRAK3 mRNA (PMID 22217510)
- [Estradiol co-treated with Norethindrone Acetate] results in increased expression of IRS2 mRNA (PMID 22217510)
- [Estradiol co-treated with Norethindrone Acetate] results in increased expression of ITGAM mRNA (PMID 22217510)
- [Estradiol co-treated with Norethindrone Acetate] results in increased expression of ITPRIP mRNA (PMID 22217510)
- [Estradiol co-treated with Norethindrone Acetate] results in decreased expression of KCNA3 mRNA (PMID 22217510)
- [Estradiol co-treated with Norethindrone Acetate] results in increased expression of KIF1B mRNA (PMID 22217510)
- [Estradiol co-treated with Norethindrone Acetate] results in increased expression of KLHL2 mRNA (PMID 22217510)
- [Estradiol co-treated with Norethindrone Acetate] results in increased expression of KRT23 mRNA (PMID 22217510)
- [Estradiol co-treated with Norethindrone Acetate] results in decreased expression of LBH mRNA (PMID 22217510)
- [Estradiol co-treated with Norethindrone Acetate] results in increased expression of LRG1 mRNA (PMID 22217510)
- [Estradiol co-treated with Norethindrone Acetate] results in increased expression of LRRC4 mRNA (PMID 22217510)
- [Estradiol co-treated with Norethindrone Acetate] results in increased expression of MAPK14 mRNA (PMID 22217510)
- [Estradiol co-treated with Norethindrone Acetate] results in increased expression of MGAM mRNA (PMID 22217510)
- [Estradiol co-treated with Norethindrone Acetate] results in increased expression of MKNK1 mRNA (PMID 22217510)
- [Estradiol co-treated with Norethindrone Acetate] results in increased expression of MOSPD2 mRNA (PMID 22217510)
- [Estradiol co-treated with Norethindrone Acetate] results in decreased expression of MS4A1 mRNA (PMID 22217510)
- [Estradiol co-treated with Norethindrone Acetate] results in increased expression of NARF mRNA (PMID 22217510)
- [Estradiol co-treated with Norethindrone Acetate] results in increased expression of NCOA6 mRNA (PMID 22217510)
- [Estradiol co-treated with Norethindrone Acetate] results in increased expression of NIBAN1 mRNA (PMID 22217510)
- [Estradiol co-treated with Norethindrone Acetate] results in decreased expression of NOL9 mRNA (PMID 22217510)
- [Estradiol co-treated with Norethindrone Acetate] results in increased expression of NQO2 mRNA (PMID 22217510)
- [Estradiol co-treated with Norethindrone Acetate] results in increased expression of NSUN7 mRNA (PMID 22217510)
- [Estradiol co-treated with Norethindrone Acetate] results in increased expression of NUMB mRNA (PMID 22217510)
- [Estradiol co-treated with Norethindrone Acetate] results in increased expression of ORAI3 mRNA (PMID 22217510)
- [Estradiol co-treated with Norethindrone Acetate] results in decreased expression of P2RY10 mRNA (PMID 22217510)
- [Estradiol co-treated with Norethindrone Acetate] results in increased expression of PDCD4-AS1 mRNA (PMID 22217510)
- [Estradiol co-treated with Norethindrone Acetate] results in increased expression of PELI1 mRNA (PMID 22217510)
- [Estradiol co-treated with Norethindrone Acetate] results in increased expression of PELO mRNA (PMID 22217510)
- [Estradiol co-treated with Norethindrone Acetate] results in increased expression of PFKFB4 mRNA (PMID 22217510)
- [Estradiol co-treated with Norethindrone Acetate] results in increased expression of PGLYRP1 mRNA (PMID 22217510)
- Norethindrone Acetate binds to and results in increased activity of PGR protein (PMID 20599585, 25752796)
- [Estradiol co-treated with Norethindrone Acetate] results in increased expression of PGS1 mRNA (PMID 22217510)
- [Estradiol co-treated with Norethindrone Acetate] results in increased expression of PHC2 mRNA (PMID 22217510)
- [Estradiol co-treated with Norethindrone Acetate] results in increased expression of PI3 mRNA (PMID 22217510)
- [Estradiol co-treated with Norethindrone Acetate] results in increased expression of PITPNA mRNA (PMID 22217510)
- [Estradiol co-treated with Norethindrone Acetate] results in decreased expression of PLAT protein (PMID 17393018)
- [Estradiol co-treated with Norethindrone Acetate] results in increased expression of PLBD1 mRNA (PMID 22217510)
- [Estradiol co-treated with Norethindrone Acetate] results in increased expression of PLIN3 mRNA (PMID 22217510)
- [Estradiol co-treated with Norethindrone Acetate] results in increased expression of PPM1M mRNA (PMID 22217510)
- [Estradiol co-treated with Norethindrone Acetate] results in increased expression of PPP1R3B mRNA (PMID 22217510)
- [Estradiol co-treated with Norethindrone Acetate] results in increased expression of PRKDC mRNA (PMID 22217510)
- [Estradiol co-treated with Norethindrone Acetate] results in increased expression of PTEN mRNA (PMID 22217510)
- [Estradiol co-treated with Norethindrone Acetate] results in increased expression of PTPN12 mRNA (PMID 22217510)
- [Estradiol co-treated with Norethindrone Acetate] results in increased expression of PYGL mRNA (PMID 22217510)
- [Estradiol co-treated with Norethindrone Acetate] results in increased expression of RALB mRNA (PMID 22217510)
- [Estradiol co-treated with Norethindrone Acetate] results in increased expression of REM2 mRNA (PMID 22217510)
- [Estradiol co-treated with Norethindrone Acetate] results in increased expression of REPS2 mRNA (PMID 22217510)
- [Estradiol co-treated with Norethindrone Acetate] results in increased expression of RGL4 mRNA (PMID 22217510)
- [Estradiol co-treated with Norethindrone Acetate] results in increased expression of RILPL2 mRNA (PMID 22217510)
- [Estradiol co-treated with Norethindrone Acetate] results in increased expression of RIPOR2 mRNA (PMID 22217510)
- [Estradiol co-treated with Norethindrone Acetate] results in increased expression of RNF135 mRNA (PMID 22217510)
- [Estradiol co-treated with Norethindrone Acetate] results in increased expression of SBF2 mRNA (PMID 22217510)
- [Estradiol co-treated with Norethindrone Acetate] results in increased expression of SELENOK mRNA (PMID 22217510)
- [Estradiol co-treated with Norethindrone Acetate] results in increased expression of SEMA4A mRNA (PMID 22217510)
- [Estradiol co-treated with Norethindrone Acetate] results in increased expression of SERPINB1 mRNA (PMID 22217510)
- [Estradiol co-treated with Norethindrone Acetate] results in decreased expression of SERPINC1 protein (PMID 17393018)
- [Estradiol co-treated with Norethindrone Acetate] results in decreased expression of SERPINE1 protein (PMID 17393018)
- [Estradiol co-treated with Norethindrone Acetate] results in increased expression of SHKBP1 mRNA (PMID 22217510)
- [Estradiol co-treated with Norethindrone Acetate] results in increased expression of SIPA1L2 mRNA (PMID 22217510)
- [Estradiol co-treated with Norethindrone Acetate] results in increased expression of SIRPA mRNA (PMID 22217510)
- [Estradiol co-treated with Norethindrone Acetate] results in increased expression of SIRPB1 mRNA (PMID 22217510)
- [Estradiol co-treated with Norethindrone Acetate] results in increased expression of SIRPB2 mRNA (PMID 22217510)
- [Estradiol co-treated with Norethindrone Acetate] results in increased expression of SKAP2 mRNA (PMID 22217510)
- [Estradiol co-treated with Norethindrone Acetate] results in increased expression of SLA mRNA (PMID 22217510)
- [Estradiol co-treated with Norethindrone Acetate] results in increased expression of SLC12A6 mRNA (PMID 22217510)
- [Estradiol co-treated with Norethindrone Acetate] results in decreased expression of SLC16A7 mRNA (PMID 22217510)
- [Estradiol co-treated with Norethindrone Acetate] results in increased expression of SLC26A8 mRNA (PMID 22217510)
- [Estradiol co-treated with Norethindrone Acetate] results in increased expression of SLC49A4 mRNA (PMID 22217510)
- [Estradiol co-treated with Norethindrone Acetate] results in increased expression of SLPI mRNA (PMID 22217510)
- [Estradiol co-treated with Norethindrone Acetate] results in increased expression of SMAP2 mRNA (PMID 22217510)
- [Estradiol co-treated with Norethindrone Acetate] results in increased expression of SNX3 mRNA (PMID 22217510)
- [Estradiol co-treated with Norethindrone Acetate] results in increased expression of SRPK1 mRNA (PMID 22217510)
- [Estradiol co-treated with Norethindrone Acetate] results in increased expression of STARD10 mRNA (PMID 22217510)
- [Estradiol co-treated with Norethindrone Acetate] results in increased expression of STXBP5 mRNA (PMID 22217510)
- [Estradiol co-treated with Norethindrone Acetate] results in increased expression of TACC3 mRNA (PMID 22217510)
- [Estradiol co-treated with Norethindrone Acetate] results in increased expression of TALDO1 mRNA (PMID 22217510)
- [Estradiol co-treated with Norethindrone Acetate] results in increased expression of TBC1D14 mRNA (PMID 22217510)
- [Estradiol co-treated with Norethindrone Acetate] results in increased expression of TBXAS1 mRNA (PMID 22217510)
- [Estradiol co-treated with Norethindrone Acetate] results in increased expression of TECPR2 mRNA (PMID 22217510)
- [Estradiol co-treated with Norethindrone Acetate] results in increased expression of TIAM2 mRNA (PMID 22217510)
- [Estradiol co-treated with Norethindrone Acetate] results in increased expression of TIMP2 mRNA (PMID 22217510)
- [Estradiol co-treated with Norethindrone Acetate] results in increased expression of TLR2 mRNA (PMID 22217510)
- [Estradiol co-treated with Norethindrone Acetate] results in increased expression of TLR8 mRNA (PMID 22217510)
- [Estradiol co-treated with Norethindrone Acetate] results in increased expression of TMEM120A mRNA (PMID 22217510)
- [Estradiol co-treated with Norethindrone Acetate] results in increased expression of TMEM121B mRNA (PMID 22217510)
- [Estradiol co-treated with Norethindrone Acetate] results in increased expression of TPST1 mRNA (PMID 22217510)
- [Estradiol co-treated with Norethindrone Acetate] results in decreased expression of TRAV17 mRNA (PMID 22217510)
- [Estradiol co-treated with Norethindrone Acetate] results in decreased expression of TRAV21 mRNA (PMID 22217510)
- [Estradiol co-treated with Norethindrone Acetate] results in decreased expression of TRAV23DV6 mRNA (PMID 22217510)
- [Estradiol co-treated with Norethindrone Acetate] results in decreased expression of TRAV26-2 mRNA (PMID 22217510)
- [Estradiol co-treated with Norethindrone Acetate] results in decreased expression of TRAV8-6 mRNA (PMID 22217510)
- [Estradiol co-treated with Norethindrone Acetate] results in increased expression of TREML3P mRNA (PMID 22217510)
- [Estradiol co-treated with Norethindrone Acetate] results in increased expression of TSEN34 mRNA (PMID 22217510)
- [Estradiol co-treated with Norethindrone Acetate] results in increased expression of TSPO mRNA (PMID 22217510)
- [Estradiol co-treated with Norethindrone Acetate] results in increased expression of UBR2 mRNA (PMID 22217510)
- [Estradiol co-treated with Norethindrone Acetate] results in decreased expression of UHMK1 mRNA (PMID 22217510)
- [Estradiol co-treated with Norethindrone Acetate] results in increased expression of UIMC1 mRNA (PMID 22217510)
- [Ethinyl Estradiol co-treated with Norethindrone Acetate] results in decreased expression of VCAM1 protein (PMID 17903073)
- [Estradiol co-treated with Norethindrone Acetate] results in increased expression of VNN1 mRNA (PMID 22217510)
- [Estradiol co-treated with Norethindrone Acetate] results in increased expression of WIPI1 mRNA (PMID 22217510)
- [Estradiol co-treated with Norethindrone Acetate] results in increased expression of XRN2 mRNA (PMID 22217510)
- [Estradiol co-treated with Norethindrone Acetate] results in increased expression of ZMAT2 mRNA (PMID 22217510)
- [Estradiol co-treated with Norethindrone Acetate] results in decreased expression of ZYG11B mRNA (PMID 22217510)

Effects on cell and tissue processes:
- [Estradiol co-treated with Norethindrone Acetate] results in increased cell population proliferation, in Mammary Glands, Human, Stromal Cells (PMID 17108847)
- [Estradiol co-treated with Norethindrone Acetate] results in increased cell population proliferation, in Mammary Glands, Human, Epithelial Cells (PMID 17108847)
- Testosterone inhibits the reaction [[Norethindrone Acetate co-treated with Estradiol] results in increased cell population proliferation], in Mammary Glands, Human, Stromal Cells (PMID 17108847)
- Testosterone inhibits the reaction [[Norethindrone Acetate co-treated with Estradiol] results in increased cell population proliferation], in Mammary Glands, Human, Epithelial Cells (PMID 17108847)
